Signed pathway graph from NCI-PID. Organism: Homo sapiens.

- CD4-positive alpha-beta T cell lineage commitment activates transcription of (+) IFNG; TBX21; IL12RB2
- CD4-positive alpha-beta T cell lineage commitment promotes (+) T cell proliferation (process)
- monocyte differentiation activates transcription of (+) TNF; IL12A; IL1B; IL18
- IL6 activates transcription of (+) IL17A
- IL6 promotes (+) T cell proliferation (process)
- IL12/IL12R/TYK2/JAK2 activates transcription of (+) IFNG
- IL27/IL27R/JAK2/TYK2 is a complex of IL27R/JAK2/TYK2, IL27/EBI3
- IL27/IL27R/JAK2/TYK2 activates or gives rise to (+) STAT1-3 (dimer)
- IL27/IL27R/JAK2/TYK2 activates transcription of (+) IFNG
- IL27/IL27R/JAK2/TYK2 promotes (+) T cell proliferation (process); positive regulation of T cell mediated cytotoxicity (process); MAPKKK cascade (process)
- IL27/IL27R/JAK2/TYK2 represses transcription of (-) IL2
- IL27/IL27R/JAK2/TYK2 suppresses (-) T-helper 2 cell differentiation (process); mast cell activation (process); T cell proliferation during immune response (process); T cell proliferation (process); cytokine production during immune response (process)
- STAT1-3 (dimer) activates transcription of (+) TNF; IL12A; IL1B; IL18
- T-helper 2 cell differentiation activates transcription of (+) GATA3
- STAT2 (dimer) is a complex of IL27/IL27R/JAK2/TYK2, STAT2
- STAT3 (dimer) is a complex of IL27/IL27R/JAK2/TYK2, STAT3
- STAT3 (dimer) promotes (+) positive regulation of mast cell cytokine production (process)
- STAT4 (dimer) is a complex of IL27/IL27R/JAK2/TYK2, STAT4
- STAT5A (dimer) is a complex of IL27/IL27R/JAK2/TYK2, STAT5A
- T cell activation activates transcription of (+) IL2
- IL2 represses transcription of (-) IL27RA
- T cell differentiation activates transcription of (+) IL27RA
- IL27RA/JAK1 is a complex of JAK1, IL27RA
- TGFB1 activates transcription of (+) IL17A
- IL27/IL27R/JAK1 is a complex of gp130, IL27RA/JAK1, IL27/EBI3
- STAT1 (dimer) is a complex of IL27/IL27R/JAK1, IL27/IL27R/JAK2/TYK2, STAT1
- STAT1 (dimer) activates transcription of (+) TBX21; IL12RB2
- STAT1 (dimer) represses transcription of (-) GATA3; IL17A
- IL17A promotes (+) T-helper cell lineage commitment (process)
- positive regulation of tyrosine phosphorylation of STAT protein activates transcription of (+) IFNG

Genes (23): EBI3, GATA3, IFNG, IL12A, IL12RB2, IL17A, IL18, IL1B, IL2, IL27, IL27RA, IL6, JAK1, JAK2, STAT1, STAT2, STAT3, STAT4, STAT5A, TBX21, TGFB1, TNF, TYK2

Pathway: IL27-mediated signaling events